Automatic matches of the figure's words to Drosophila melanogaster gene names (unchecked): Tdh, aay, CG10184

Caption: A schematic diagram of enzymes (Drosophila homologs) and biochemical reactions in the metabolic pathway of serine, glycine, and threonine was adopted and modified from KEGG pathway database (http://www.genome.jp/kegg/pathway.html). SHMT, serine hydroxymethyl transferase; SPAT, serine pyruvate aminotransferase.
Paper: Sleep-promoting effects of threonine link amino acid metabolism in Drosophila neuron to GABAergic control of sleep drive. Yoonhee Ki, et al. eLife. 2019;8:e40593. PMC6636906, Figure 4—figure supplement 2
Pathway figure: A metabolic pathway of serine, glycine, and threonine
